MNXR203357: reaction in the MetaNetX namespace

Reaction: AH2 + dimethyl sulfide = A + methanethiol + methane
Not balanced or not checked.
Compounds:
- AH2 (MNXM1105763; chebi:17499), H4*, charge 0, SMILES [H][*]([H])([H])[H]
- dimethyl sulfide (MNXM444; chebi:17437), C2H6S, charge 0, SMILES CSC
- A (MNXM35; chebi:13193), H4*, charge 0, SMILES [H][*]([H])([H])[H]
- methanethiol (MNXM652; chebi:16007), CH4S, charge 0, SMILES [H]SC([H])([H])[H]
- methane (MNXM739586; chebi:16183), CH4, charge 0, SMILES [H]C([H])([H])[H]

The same reaction in each source database:
- Rhea 81431: dimethyl sulfide + AH2 = methane + methanethiol + A
